N-(long-chain-acyl)ethanolamine deacylase
Rhea reaction RHEA:17505

Enzyme classification: EC 3.5.1.60, N-(long-chain-acyl)ethanolamine deacylase
Equation: an N-(long-chain fatty acyl)ethanolamine + H2O = a long-chain fatty acid + ethanolamine
Left side:
- an N-(long-chain fatty acyl)ethanolamine [N-(long-chain-acyl)ethanolamine]: CHEBI:15897; formula C3H6NO2R, charge 0; SMILES *C(=O)NCCO
- H2O [water]: CHEBI:15377; formula H2O, charge 0; SMILES O
Right side:
- a long-chain fatty acid [long-chain fatty acid anion]: CHEBI:57560; formula CO2R, charge -1; SMILES *C(=O)[O-]
- ethanolamine [ethanolaminium(1+)]: CHEBI:57603; formula C2H8NO, charge 1; SMILES [NH3+]CCO
Reaction SMILES (left to right): *C(=O)NCCO.[H]O[H]>>*C(=O)[O-].[NH3+]CCO
Status: approved, chemically balanced.
Gene Ontology function: GO:0047412 N-(long-chain-acyl)ethanolamine deacylase activity
Cross-references: MetaCyc 3.5.1.60-RXN; KEGG R02041
Specific form of: an N-acylethanolamine + H2O = ethanolamine + a fatty acid (RHEA:39995)
General form of 6 reaction(s):
- N-(5Z,8Z,11Z,14Z-eicosatetraenoyl)-ethanolamine + H2O = ethanolamine + (5Z,8Z,11Z,14Z)-eicosatetraenoate (RHEA:26136)
- N-(9Z-octadecenoyl) ethanolamine + H2O = ethanolamine + (9Z)-octadecenoate (RHEA:45060)
- N-hexadecanoylethanolamine + H2O = ethanolamine + hexadecanoate (RHEA:45064)
- N-tetradecanoylethanolamine + H2O = tetradecanoate + ethanolamine (RHEA:45452)
- N-octadecanoyl ethanolamine + H2O = octadecanoate + ethanolamine (RHEA:63124)
- N-docosanoyl-ethanolamine + H2O = docosanoate + ethanolamine (RHEA:63128)

Enzymes curated in Swiss-Prot (6 proteins, 6 organisms):
- Homo sapiens (Human): NAAA, N-acylethanolamine-hydrolyzing acid amidase (Q02083; physiological direction left-to-right; experimental; PMID:15655246, PMID:17980170, PMID:18793752, PMID:22040171, PMID:30301806)
- Rattus norvegicus (Rat): Naaa, N-acylethanolamine-hydrolyzing acid amidase (Q5KTC7; physiological direction left-to-right; experimental; PMID:11463796, PMID:15655246, PMID:22860206)
- Caenorhabditis elegans: Y55D5A.3, N-acylethanolamine-hydrolyzing acid amidase (Q9GUI1; by similarity)
- Cavia porcellus (Guinea pig): NAAA, N-acylethanolamine-hydrolyzing acid amidase (H0VCJ6; physiological direction left-to-right; by similarity)
- Mus musculus (Mouse): Naaa, N-acylethanolamine-hydrolyzing acid amidase (Q9D7V9; physiological direction left-to-right; by similarity)
- Oryctolagus cuniculus (Rabbit): NAAA, N-acylethanolamine-hydrolyzing acid amidase (G1T7U7; physiological direction left-to-right; by similarity)

Literature: PMID:4055775
